DTDP-6-deoxy-L-altrose biosynthesis: steps and enzymes across species

Class: Nucleotide-sugar biosynthesis. Curated in 1 organisms.

Members:
- Glucose-1-phosphate thymidylyltransferase (EC 2.7.7.24), 1 protein: dTTP + alpha-D-glucose 1-phosphate + H(+) = dTDP-alpha-D-glucose + diphosphate
